Identification of the putative tumor suppressor Nit2 as omega-amidase, an enzyme metabolically linked to glutamine and asparagine transamination
Identification of the putative tumor suppressor Nit2 as ω-amidase, an enzyme metabolically linked to glutamine and asparagine transamination. Boris F. Krasnikov, et al. Biochimie. ;91(9):1072-1080. PMC2745200, Fig. 4

During polyamine biosynthesis the methyl and sulfur of methionine are incorporated into 5′-methylthioadenosine (MTA). The methionine salvage pathway converts MTA to α-keto-γ-methiolbutyrate. In mammals, the pathway is completed by transamination with glutamine (cycle 1). The product of glutamine transamination (i.e. αKGM, α-ketoglutaramate) is hydrolyzed to α-ketoglutarate plus ammonium ion by ω-amidase/Nit2. The α-ketoglutarate is converted to glutamate by transamination and/or reductive amination, which in turn is converted to glutamine via glutamine synthetase, thus closing cycle 2. Ado Met, S-adenosyl-L-methionine. Note that αKGM reversibly cyclizes to a lactam (2-hydroxy-5-oxoproline) in which the concentration of lactam is greatly favored over the open-chain form.

Automatic matches of the figure's words to Mus musculus gene names (unchecked): Nit2, oh, H20, Ado
